Glo1 (MGI:MGI:95742)
Organism: Mus musculus
Type: Gene Ontology causal activity model

Annotated activities:
- Glo1 has lactoylglutathione lyase activity [PMID 7333654]
- Glo1 has lactoylglutathione lyase activity; occurs in astrocyte [PMID 22171037]
- Glo1 has lactoylglutathione lyase activity; occurs in erythrocyte [PMID 910130]
- Glo1 acts causally upstream of or within methylglyoxal catabolic process [PMID 7323947]
- Glo1 acts causally upstream of or within regulation of transcription by RNA polymerase II [PMID 17670746]
- Glo1 acts causally upstream of or within methylglyoxal catabolic process (occurs in astrocyte) [PMID 22171037]